Candidate Homo sapiens genes, from OCR of the figure and alias matching: RAN, NES, RCC1

Paper: PMC7795614
Pathway figure: Comparative Proteomics Analysis Reveals Unique Early Signaling Response of Saccharomyces cerevisiae to Oxidants with Different Mechanism of Action
